Class: G protein-coupled receptor

Ligands:
1. Endogenous: prokineticin-1 [PROK1] (agonist, full agonist; pIC50 6.6-7.6; human; PMID 12054613, 15772293)
2. Endogenous: prokineticin-2 [PROK2] (agonist, full agonist; pIC50 8.2-8.4; human; PMID 12054613, 15772293)
3. Endogenous: prokineticin-2β [PROK2] (agonist, full agonist; pIC50 7.5; human; PMID 15772293)
4. IS1 (agonist, selective; pEC50 5.6; human; PMID 25831128)
5. IS20 (agonist, selective; pEC50 7.4; human; PMID 25831128)
6. MIT1 (agonist, full agonist; pIC50 8.4; human; PMID 12054613)
7. [125I]BH-MIT1 (agonist; pIC50 8.4; human; PMID 12054613)
8. triazine compound PC1 (antagonist, selective; pKi 7.7; human; PMID 19006379)
9. triazine compound PC10 (antagonist, selective; pIC50 7.0; human; PMID 21421710)
10. triazine compound PC7 (antagonist, selective; pIC50 7.5; human; PMID 19375913, 21421710)

Rank order of potency: prokineticin-2 > prokineticin-1 > prokineticin-2β (Human)
Rank order of potency: prokineticin-2 > prokineticin-1 > prokineticin-2β (Mouse)
Rank order of potency: prokineticin-2 > prokineticin-1 > prokineticin-2β (Rat)

Target: PKR1
Family: Prokineticin receptors
Genes: human PROKR1; mouse Prokr1; rat Prokr1